Reaction: perillate (MNXM2414) + NADPH (MNXM738702) = NADP(+) (MNXM5) + (S)-(-)-citronellal (MNXM6560) + H2O (WATER)
Not balanced or not checked.

The same reaction in each source database:
- ModelSEED: H2O + NADP + (S)-(-)-Citronellal = NADPH + 6 H+ + Perillic acid

Names: aldehyde dehydrogenase [NAD(P)+]; ALDEHYDE-DEHYDROGENASE-NADORNOP+-RXN.c.metaexp.CPD-12443_CPD-7986_NADP_NADPH; ALDH; aldehyde:NAD(P)+ oxidoreductase; aldehyde dehydrogenase [NAD(P)(+)]
EC numbers: 1.2.1.5 (aldehyde dehydrogenase [NAD(P)(+)])
Source identifiers: ModelSEED rxn36432
MetaNetX MNXR181749
